DTMP biosynthesis via salvage pathway in Shigella boydii serotype 18 (strain CDC 3083-94 / BS512)

Class: Pyrimidine metabolism

Sub-pathway: dTMP from thymine
Step 1 of 2: Thymidine phosphorylase, gene deoA (SbBS512_E4929), UniProt B2TZR5, EC 2.4.2.4
  thymidine + phosphate = 2-deoxy-alpha-D-ribose 1-phosphate + thymine [RHEA:16037]
  Evidence for the pathway: by sequence model
